RHEA:16633: tRNA-guanosine(34) queuine transglycosylase

Enzyme classification: EC 2.4.2.64, tRNA-guanosine(34) queuine transglycosylase
Equation: guanosine(34) in tRNA + queuine = queuosine(34) in tRNA + guanine
Left side:
- guanosine(34) in tRNA: GENERIC:10341; reactive part GMP residue (CHEBI:74269, position 34)
- queuine: CHEBI:17433; formula C12H15N5O3, charge 0; SMILES Nc1nc2[nH]cc(CN[C@H]3C=C[C@H](O)[C@@H]3O)c2c(=O)[nH]1
Right side:
- queuosine(34) in tRNA: GENERIC:18571; reactive part queuosine 5'-phosphate residue (CHEBI:194431, position 34)
- guanine: CHEBI:16235; formula C5H5N5O, charge 0; SMILES Nc1nc2[nH]cnc2c(=O)[nH]1
Reaction SMILES (left to right): *O[C@H]1[C@@H](O)[C@H](N2C=NC3=C2N=C(N)NC3=O)O[C@@H]1COP(*)(=O)[O-].NC1=NC2=C(C(=O)N1)C(CN[C@H]1C=C[C@H](O)[C@@H]1O)=CN2>>*O[C@H]1[C@@H](O)[C@H](N2C=C(CN[C@H]3C=C[C@H](O)[C@@H]3O)C3=C2N=C(N)NC3=O)O[C@@H]1COP(*)(=O)[O-].NC1=NC2=C(N=CN2)C(=O)N1
Status: approved, chemically balanced.
Gene Ontology function: GO:0008479 tRNA-guanosine(34) queuine transglycosylase activity
Cross-references: MetaCyc QUEUOSINE-TRNA-RIBOSYLTRANSFERASE-RXN; KEGG R03789
General form of 2 reaction(s):
- guanosine(34) in tRNA(Tyr) + queuine = queuosine(34) in tRNA(Tyr) + guanine (RHEA:78299)
- guanosine(34) in tRNA(Asp) + queuine = queuosine(34) in tRNA(Asp) + guanine (RHEA:78303)

Enzymes curated in Swiss-Prot (10 proteins, 10 organisms):
- Homo sapiens (Human): QTRT1, Queuine tRNA-ribosyltransferase catalytic subunit 1 (Q9BXR0; experimental; PMID:20354154, PMID:34241577)
- Mus musculus (Mouse): Qtrt1, Queuine tRNA-ribosyltransferase catalytic subunit 1 (Q9JMA2; experimental; PMID:19414587, PMID:29862811, PMID:35815944)
- Rattus norvegicus (Rat): Qtrt1, Queuine tRNA-ribosyltransferase catalytic subunit 1 (Q4QR99; experimental; PMID:6986171)
- Caenorhabditis briggsae: tgt-1, Queuine tRNA-ribosyltransferase catalytic subunit (A8X0P0; by sequence model)
- Caenorhabditis elegans: tgt-1, Queuine tRNA-ribosyltransferase catalytic subunit (Q23623; by sequence model)
- Danio rerio (Zebrafish) (Brachydanio rerio): qtrt1, Queuine tRNA-ribosyltransferase catalytic subunit 1 (Q7SYK1; by sequence model)
- Drosophila melanogaster (Fruit fly): Tgt, Queuine tRNA-ribosyltransferase catalytic subunit (Q9VPY8; by sequence model)
- Schizosaccharomyces pombe (strain 972 / ATCC 24843) (Fission yeast): SPAC1687.19c, Queuine tRNA-ribosyltransferase catalytic subunit (O94460; curator inference; PMID:24911101)
- Xenopus laevis (African clawed frog): qtrt1, Queuine tRNA-ribosyltransferase catalytic subunit 1 (Q4QQY7; by sequence model)
- Xenopus tropicalis (Western clawed frog) (Silurana tropicalis): qtrt1, Queuine tRNA-ribosyltransferase catalytic subunit 1 (Q28HC6; by sequence model)

Literature: PMID:721832, PMID:372186, PMID:16401090
